Reaction: 1-aminocyclopropane-1-carboxylate (MNXM1128) + ATP (MNXM3) + a jasmonate (MNXM733251) = diphosphate (MNXM11) + a jasmonoyl-1-aminocyclopropane-1 carboxylate (MNXM18784) + H(+) (MNXM1) + AMP (MNXM728294)
Mass and charge balanced.
Compounds:
- 1-aminocyclopropane-1-carboxylate (MNXM1128; chebi:58360), C4H7NO2, charge 0, SMILES [NH3+]C1(C(=O)[O-])CC1
- ATP (MNXM3; chebi:30616), C10H12N5O13P3, charge -4, SMILES NC1=NC=NC2=C1N=CN2[C@@H]1O[C@H](COP(=O)([O-])OP(=O)([O-])OP(=O)([O-])[O-])[C@@H](O)[C@H]1O
- a jasmonate (MNXM733251; chebi:136184), C12H17O3, charge -1, SMILES CC/C=C\CC1C(=O)CCC1CC(=O)[O-]
- diphosphate (MNXM11; chebi:33019), HO7P2, charge -3, SMILES [H]OP(=O)([O-])OP(=O)([O-])[O-]
- a jasmonoyl-1-aminocyclopropane-1 carboxylate (MNXM18784; metacycM:Jasmonoyl-ACCs), C16H22NO4, charge -1, SMILES CC/C=C\CC1C(=O)CCC1CC(=O)NC1(C(=O)[O-])CC1
- H(+) (MNXM1; mnx:PROTON), H, charge 1, SMILES [H+]
- AMP (MNXM728294; chebi:456215), C10H12N5O7P, charge -2, SMILES NC1=NC=NC2=C1N=CN2[C@@H]1O[C@H](COP(=O)([O-])[O-])[C@@H](O)[C@H]1O

The same reaction in each source database:
- MetaCyc: a jasmonate + 1-aminocyclopropane-1-carboxylate + ATP => a jasmonoyl-1-aminocyclopropane-1 carboxylate + AMP + diphosphate + H+
- ModelSEED: ATP + 1-Aminocyclopropane-1-carboxylate + Jasmonic-Acids = PPi + AMP + 2 H+ + Jasmonoyl-ACCs

Names: RXN-10439.c; jasmonoyl--L-amino acid ligase
EC numbers: 6.3.-.-; 6.3.2.52 (jasmonoyl--L-amino acid ligase); 6.3.2.M5
Source identifiers: MetaCyc RXN-10439, ModelSEED rxn20914
MetaNetX MNXR116374
